Analysis and study of the mechanism of narcotic addiction and withdrawal
Analysis and study of the mechanism of narcotic addiction and withdrawal. Yan Wang, et al. Heliyon. 2024 Mar 15;10(5). PMC10915384, F4

Visualization analysis and annotation of the morphine addiction pathway in the hydrocodone DT group

Text mining of the figure suggests these Homo sapiens genes: ADCY1, ADCY2, ADCY3, ADCY4, ADCY5, ADCY6, ADCY7, ADCY8, ADCY9, ADCY10, PRKAR1A, PRKAR1B, PRKAR2A, PRKAR2B, PRKACA, PRKACB, PRKACG, LIPA, OPRD1, APRT, MFAP1, GLA, NAT8, GNAO1, GNAI1, GNAI2, GNAI3, GNAT1, GNAT2, GNAT3, GNAZ, XPNPEP1
